Gastric intrinsic factor (gene GIF, UniProt P27352, HMDBP01997, locus 11q13); also called IF, INF, Intrinsic factor

Organism: Homo sapiens
Type: transporter
Location: Secreted
General function: Involved in cobalamin binding
Specific function: Promotes absorption of the essential vitamin cobalamin (Cbl) in the ileum by specific receptor-mediated endocytosis
Domains: Cobalamin_bind (PF01122)

Associated metabolites:
Cobalt; Cobalamin; Cyanocobalamin (PMID 15736970, 15845892, 16567952)

Gene Ontology:
Function: cobalamin binding; binding; vitamin binding
Process: establishment of localization; cobalamin transport; vitamin transport; transport

References:
PMID 15489334, PMID 2071148, PMID 14695536, PMID 15738392